tricin biosynthesis

Organisms with evidence: Ocimum basilicum, Oryza sativa Japonica Group, Gerbera hybrid cultivar, Homo sapiens, Perilla frutescens, Chrysosplenium americanum, Arabidopsis thaliana, Glycine max, Triticum aestivum
Source: MetaCyc

Identifier: PWY-7995
Pathway class: Flavonol Biosynthesis
Linked pathways: (2S)-naringenin -> flavonoid biosynthesis
Expected taxonomic range: Magnoliopsida
Expected taxonomic range: Magnoliopsida

Reactions in order:
1. (2S)-naringenin + a reduced [NADPH-hemoprotein reductase] + oxygen => apigenin + an oxidized [NADPH-hemoprotein reductase] + 2 H2O + H+ (EC 1.14.19.76; RXN-7650)
   enzyme: apigenin synthase II [Ocimum basilicum], encoded by CYP93B23 (M1L7D1)
   enzyme: apigenin synthase [Oryza sativa], encoded by CYP93G1 (Os04g0101400)
   enzyme: apigenin synthase II, gene not recorded (protein flavone synthase II); inhibited by Fe2+, ancymidol
   enzyme: apigenin synthase II [Gerbera hybrid cultivar], encoded by CYP93B2
2. apigenin + a reduced [NADPH-hemoprotein reductase] + oxygen => luteolin + an oxidized [NADPH-hemoprotein reductase] + H2O (EC 1.14.14.82; RXN66-587)
   enzyme: apigenin 3'-hydroxylase [Oryza sativa], encoded by CYP75B4 (Os10g0317900)
   enzyme: apigenin 3'-hydroxylase [Homo sapiens], encoded by CYP1A2 (P05177); inhibited by fluvoxamine; located in endoplasmic reticulum membrane, endoplasmic reticulum
   enzyme: apigenin 3'-monooxygenase [Oryza sativa], encoded by CYP75B3 (Os10g0320100)
   enzyme: apigenin 3'-hydroxylase [Perilla frutescens], encoded by CYP75B4 (Q93XJ2)
   enzyme: apigenin 3'-hydroxylase [Homo sapiens], encoded by CYP3A4 (P08684); located in endoplasmic reticulum membrane, cytoplasm, endoplasmic reticulum
3. S-adenosyl-L-methionine + luteolin => S-adenosyl-L-homocysteine + chrysoeriol + H+ (EC 2.1.1.42; RXN-12616)
   enzyme: luteolin 3'-O-methyltransferase, gene not recorded (protein flavonol 3'-O-methyltransferase)
   enzyme: luteolin 3'-O-methyltransferase, gene not recorded (protein phenylpropanoid and flavonoid O-methyltransferase); cofactors: Mg2+
   enzyme: luteolin 3'-O-methyltransferase [Chrysosplenium americanum], encoded by OMT2 (Q42653)
   enzyme: luteolin 3'-O-methyltransferase [Oryza sativa], encoded by ROMT-9 (Os08g0157500)
   enzyme: luteolin 3'-O-methyltransferase [Arabidopsis thaliana], encoded by CCoAOMT7 (At4g26220); cofactors: Mg2+
   enzyme: luteolin 3'-O-methyltransferase [Oryza sativa], encoded by ROMT-15 (Os08g0498100); cofactors: Mg2+
   enzyme: luteolin O-methyltransferase [Glycine max], encoded by SOMT-9 (SOMT-9)
   enzyme: luteolin O-methyltransferase [Chrysosplenium americanum], encoded by OMT1
   enzyme: luteolin O-methyltransferase [Ocimum basilicum], encoded by PFOMT-1
4. chrysoeriol + a reduced [NADPH-hemoprotein reductase] + oxygen => selgin + an oxidized [NADPH-hemoprotein reductase] + H2O (EC 1.14.14.M29; RXN-19652)
   enzyme: chrysoeriol 5'-hydroxylase [Oryza sativa], encoded by CYP75B4 (Os10g0317900)
5. S-adenosyl-L-methionine + selgin => H+ + S-adenosyl-L-homocysteine + tricin (EC 2.1.1.169; RXN-11583)
   enzyme: flavonoid O-methyltransferase [Triticum aestivum], encoded by OMT2 (Q38J50)

Genes (14): CYP93B23, CYP93G1, CYP93B2, CYP75B4, CYP1A2, CYP75B3, CYP3A4, OMT2, ROMT-9, CCoAOMT7, ROMT-15, SOMT-9, OMT1, PFOMT-1
